Target: DLK1
Organism: Homo sapiens
Identifier: P80370
Protein name: Protein delta homolog 1

Regulation collected from pathway and interaction resources:
1. ACVR2B (Activin receptor type-2B) acts on DLK1 [Cellinker; PMID 32589946]
2. ERBB4 (Receptor tyrosine-protein kinase erbB-4) acts on DLK1 [Cellinker; PMID 32589946]
3. IL15 (Interleukin-15) acts on DLK1 [Cellinker; PMID 10733486]
4. IL2 (Interleukin-2) acts on DLK1 [Cellinker; PMID 10733486]
5. IL4 (Interleukin-4) acts on DLK1 [Cellinker; PMID 10733486]
6. IL7 (Interleukin-7) acts on DLK1 [Cellinker; PMID 10733486]
7. IL9 (Interleukin-9) acts on DLK1 [Cellinker; PMID 10733486]
8. MAPK8IP1 (C-Jun-amino-terminal kinase-interacting protein 1) activates DLK1 [CA1, Cui2007, Wang; PMID 9733513]
9. NCOR1 (Nuclear receptor corepressor 1) acts on DLK1 [Cellinker; PMID 31661545]
10. Signalling regulators without a cited paper, each activates DLK1: FOXA2 [Wang]
11. E2F1 (Transcription factor E2F1) induces transcription of DLK1 [ExTRI, GEREDB, NTNU.Curated, SIGNOR, TFactS; PMID 19874716]
12. EGR1 (Early growth response protein 1) induces transcription of DLK1 [ENCODE-distal, ExTRI, HOCOMOCO, PAZAR, TFactS, DoRothEA confidence C; PMID 11168353]
13. FOXA2 (Hepatocyte nuclear factor 3-beta) induces transcription of DLK1 [ENCODE-distal, ExTRI, SIGNOR; PMID 12865419]
14. KLF6 (Krueppel-like factor 6) represses transcription of DLK1 [ExTRI, GEREDB, SIGNOR; PMID 15917248]
15. MSX1 (Homeobox protein MSX-1) induces transcription of DLK1 [TRRUST, DoRothEA confidence D; PMID 18201699]
16. NEUROG2 (Neurogenin-2) represses transcription of DLK1 [Pavlidis2021; PMID 23139813]
17. PPARG (Peroxisome proliferator-activated receptor gamma) induces transcription of DLK1 [ExTRI, NTNU.Curated; PMID 21585338]
18. Transcription factors without a cited paper, each induces transcription of DLK1: SP1, SP3 [TFactS]
19. Binding partners, no direction known: GRN [HPRD, SPIKE; PMID 11846389, 16713569]

Intercellular roles and location: adhesion, cell adhesion, cell surface, cell surface ligand, extracellular, intracellular, ligand, plasma membrane, plasma membrane transmembrane, receptor, secreted, transmembrane, transmembrane predicted
SIGNOR pathways: NOTCH Signaling
NetPath pathways: Notch
SignaLink pathways: Receptor tyrosine kinase